Automatic matches of the figure's words to Homo sapiens gene names (unchecked): ZBP1, NLRP3, NLRP12, RIPK1, RIPK3, FADD, GSDME, GSDMD, MLKL

Caption: Assembly of different PANoptosome complexes. Upon activation by PAMPs or DAMPs, sensor proteins interact with adaptor proteins to form specific PANoptosome complexes, such as the AIM2 PANoptosome composed of ZBP1, PYRIN, ASC, caspase-1, caspase-8, RIPK1, RIPK3, and FADD, the ZBP1 PANoptosome consisting of ZBP1, NLRP3, ASC, caspase-6, caspase-8, RIPK1 and RIPK3, the RIPK1 PANoptosome containing RIPK1, caspase-1, caspase-8, ASC and FADD, and the NLRP12 PANoptosome comprising NLRP12, NLRP3, ASC, caspase-8 and RIPK3. These complexes integrate the essential signaling pathways that mediate apoptosis, pyroptosis, and necroptosis. Caspase-1 activates GSDMD or GSDME to initiate pyroptosis, while RIPK3 interacts with MLKL to promote necroptosis. In addition, caspase-8, together with caspase-3 or caspase-7, mediates apoptosis, and the integration of these pathways culminates in the coordinated cell death modality termed PANoptosis. By BioRender (https://BioRender.com/yks3w20)
Paper: PANoptosis as a Potential Therapeutic Target in Drug-Induced Liver Injury: A Narrative Review. Xinru Zhang, et al. J Inflamm Res. 2026;19(NA). PMC12998668, F4
Pathway figure: Assembly of different PANoptosome complexes
